# 2(S)-amino-6-boronohexanoic acid
Type: synthetic organic

Targets:
- Arginase I [ARG1] (inhibitor, inhibition; pKd 8.3; human)
- Arginase II [ARG2] (inhibitor, inhibition; pKi 8.1; human; PMID 11478904)